ACTR3B (ARP3 actin-related protein 3 homolog B (yeast))
Signalling relations curated in SPIKE. Organism: Homo sapiens.

Interacts with: ARPC5 (Y2H) [PMID 17145710, 17353931]; ARPC1B (Y2H) [PMID 17145710, 17353931]; ARPC3 (Y2H) [PMID 17145710, 17353931]; ARPC4 (Y2H) [PMID 17145710, 17353931]; AKAP9 (Y2H) [PMID 17145710]; ARPC2 (Y2H) [PMID 17145710, 17353931]; ACTR2 (Y2H) [PMID 17145710, 17353931]; CDK4 (Y2H) [PMID 17145710, 17353931]; CDKN2A (Y2H) [PMID 17145710]; TMEM33 (Y2H) [PMID 17145710]; MYH1 (Y2H) [PMID 17145710]; CCAR2 (Y2H) [PMID 17145710, 17353931]; ARPC1A (Y2H) [PMID 17145710, 17353931]; TWF2 (Y2H) [PMID 17145710, 17353931]; ARPC5L (Y2H) [PMID 17145710, 17353931]; RBL1 (Y2H) [PMID 17145710]; PSMD3 (Y2H) [PMID 17145710]; RSRC1 (IP) [PMID 16169070]